glycogen degradation I

Organisms with evidence: Homo sapiens, Escherichia coli str. K-12 substr. MG1655, Saccharomyces cerevisiae, Drosophila melanogaster, Arabidopsis thaliana, Solanum tuberosum, Streptococcus mutans, Thermotoga maritima, Nicotiana tabacum, Giardia duodenalis, Bacillus subtilis, Pseudomonas aeruginosa, Mycobacterium tuberculosis H37Rv, Bifidobacterium longum, Lactococcus lactis, Yersinia enterocolitica (type O:8)
Source: MetaCyc

Identifier: GLYCOCAT-PWY
Synonyms: glycogen catabolism I
Pathway class: Glycan Degradation; Glycogen Degradation
Linked pathways: D-glucopyranose 6-phosphate -> glycolysis I (from glucose 6-phosphate)
Expected taxonomic range: Bacteria
Key reactions: limit dextrin alpha-1,6-glucohydrolase

Reactions in order:
1. a glycogen + phosphate => an α-limit dextrin + α-D-glucopyranose 1-phosphate (EC 2.4.1.1; GLYCOPHOSPHORYL-RXN)
   enzyme: glycogen phosphorylase [Homo sapiens], encoded by PYGL (P06737), PYGB (P11216), PYGM (P11217)
   enzyme: glycogen phosphorylase, gene not recorded (protein glycogen phosphorylase b subunit); cofactors: AMP; inhibited by ATP (allosteric), D-glucose (allosteric), ADP (allosteric)
   enzyme: glycogen phosphorylase [Escherichia coli], encoded by glgP (b3428); cofactors: pyridoxal 5'-phosphate; activated by PTSH-MONOMER (allosteric), fluoride, sodium sulfate, AMP; inhibited by nitrate, persulfate, iodide, UDP-D-glucose (competitive), ADP-α-D-glucose (competitive), p-chloromercuribenzoate, Ag2+, Hg2+, Zn2+, dTDP-α-D-glucose (competitive), hydrogen cyanide, Cu2+, β-D-glucopyranose (competitive); located in cytosol
   enzyme: glycogen phosphorylase [Saccharomyces cerevisiae], encoded by GPH1 (YPR160W); cofactors: pyridoxal 5'-phosphate; inhibited by β-D-glucose 6-phosphate (competitive)
   enzyme: glycogen phosphorylase [Drosophila melanogaster], encoded by GlyP (CG7254); cofactors: pyridoxal 5'-phosphate; activated by AMP; inhibited by D-glucopyranose 6-phosphate, ATP, UDP-α-D-glucose, D-glucose, IMP, caffeine
2. an α-limit dextrin + H2O => maltotetraose + a debranched α-limit dextrin (EC 3.2.1.196; RXN0-5146)
   enzyme: limit dextrin α-1,6-glucohydrolase [Escherichia coli], encoded by glgX (b3431); inhibited by copper sulfate, Hg2+, iodoacetate, p-chloromercuribenzoate; located in cytosol
3. maltotetraose + phosphate => maltotriose + α-D-glucopyranose 1-phosphate (EC 2.4.1.1; RXN0-5182)
   enzyme: maltodextrin phosphorylase [Escherichia coli], encoded by malP (b3417); located in cytosol
4. a debranched α-limit dextrin + phosphate => maltotriose + α-D-glucopyranose 1-phosphate (EC 2.4.1.1; RXN-21092)
   enzyme: maltodextrin phosphorylase [Escherichia coli], encoded by malP (b3417); cofactors: pyridoxal 5'-phosphate; inhibited by α-D-glucose 1-methylene-phosphonate (competitive); located in cytosol
   follows step 2
5. maltotriose + H2O => maltose + D-glucopyranose (EC 3.2.1.20; RXN0-5183)
   enzyme: maltotriose glucosidase [Escherichia coli], encoded by malZ (b0403); located in cytosol
   follows step 3
6. maltotriose + maltose <=> maltotetraose + D-glucopyranose (EC 2.4.1.25; AMYLOMALT-RXN)
   enzyme: maltotriose 4-alpha-glucanotransferase, gene not recorded (protein disproportionating enzyme)
   enzyme: maltotriose α-1,4-glucanotransferase [Arabidopsis thaliana], encoded by DPE1 (At5g64860)
   enzyme: amylomaltase [Escherichia coli], encoded by malQ (b3416); inhibited by Hg2+, β -methyl maltoside (competitive), p-chloromercuribenzoate, Zn2+, methyl β-D-glucoside (competitive), Cu2+, D-glucopyranose, phenyl-α-D-glucoside (competitive), methyl α-D-glucoside (competitive), Ni2+, phenyl-β-D-glucoside (competitive); located in cytosol
   enzyme: maltotriose α-1,4-D-glucanotransferase, gene not recorded
   enzyme: amylomaltase [Solanum tuberosum], encoded by DPE1
   enzyme: amylomaltase [Arabidopsis thaliana], encoded by DPE2; located in cytosol
7. D-glucopyranose + ATP => D-glucopyranose 6-phosphate + ADP + H+ (EC 2.7.1.1, 2.7.1.2; GLUCOKIN-RXN)
   enzyme: glucokinase [Streptococcus mutans], encoded by glk (Q8DVE8); activated by Co2+ (allosteric), Mn2+ (allosteric); inhibited by β-D-glucose 6-phosphate (competitive), ADP (noncompetitive)
   enzyme: D-glucopyranose 6-kinase [Homo sapiens], encoded by HK3 (P52790), HK1 (P19367); located in membrane
   enzyme: glucokinase [Escherichia coli], encoded by glk (b2388); inhibited by D-glucosamine, phosphoenolpyruvate (competitive); located in cytosol
   enzyme: hexokinase [Arabidopsis thaliana], encoded by HXK2 (At2g19860), HXK1 (At4g29130)
   enzyme: glucokinase [Saccharomyces cerevisiae], encoded by GLK1 (YCL040W)
   enzyme: glucokinase [Thermotoga maritima], encoded by glk (TM_1469); activated by Co2+ (allosteric), Mn2+ (allosteric), Mg2+ (allosteric)
   enzyme: ATP:D-glucose 6-phosphotransferase [Nicotiana tabacum], encoded by Hxk2 (Q6Q8A5); located in chloroplast stroma
   enzyme: D-glucopyranose 6-kinase [Homo sapiens], encoded by HK2 (P52789); located in mitochondrial outer membrane
   enzyme: α-D-glucopyranose 6-kinase [Homo sapiens], encoded by HK2 (P52789); located in mitochondrial outer membrane
   enzyme: glucokinase [Homo sapiens], encoded by GCK (P35557)
   enzyme: α-D-glucopyranose 6-kinase [Homo sapiens], encoded by HK3 (P52790), HK1 (P19367); located in membrane
   enzyme: glucokinase [Giardia intestinalis], encoded by GL50803_8826 (E2RU42); inhibited by ADP (competitive), β-D-glucose 6-phosphate (competitive)
   enzyme: glucokinase [Bacillus subtilis], encoded by glcK (BSU24850); located in cytosol
8. α-D-glucopyranose 1-phosphate <=> D-glucopyranose 6-phosphate (EC 5.4.2.2; PHOSPHOGLUCMUT-RXN)
   enzyme: phosphoglucomutase [Saccharomyces cerevisiae], encoded by PGM2 (YMR105C); inhibited by Li+
   enzyme: phosphoglucomutase [Homo sapiens], encoded by PGM2 (MSTP006)
   enzyme: phosphoglucomutase [Arabidopsis thaliana], encoded by PGM (At5g51820)
   enzyme: phosphoglucomutase [Saccharomyces cerevisiae], encoded by PGM1 (YKL127W)
   enzyme: α-phosphoglucomutase [Bacillus subtilis], encoded by pgcA (BSU09310)
   enzyme: phosphoglucomutase [Pseudomonas aeruginosa], encoded by algC (PA5322); cofactors: Mg2+
   enzyme: α-phosphoglucomutase, gene not recorded (protein StpPGM)
   enzyme: phosphoglucomutase [Homo sapiens], encoded by PGM2 (MSTP006); activated by Mg2+ (allosteric)
   enzyme: phosphoglucomutase [Escherichia coli], encoded by pgm (b0688); cofactors: Mg2+; activated by α-glucose 1,6-bisphosphate, L-cysteine; inhibited by acetyl-CoA (noncompetitive), GTP (noncompetitive), Be2+, p-chloromercuribenzoate, α-glucose 1,6-bisphosphate (competitive), Mn2+, Fe2+, dTDP (noncompetitive), α-D-glucopyranose 1-phosphate (competitive), Cu+, coenzyme A (noncompetitive), Al3+; located in cytosol
   enzyme: phosphoglucomutase [Mycobacterium tuberculosis], encoded by pgmA (I6Y2G3); inhibited by β-D-fructose 2,6-bisphosphate (competitive); located in cytosol
   enzyme: phosphoglucomutase [Homo sapiens], encoded by PGM1 (P36871); cofactors: Mg2+; located in cytoplasm
   enzyme: phosphoglucomutase [Bifidobacterium longum], encoded by pgmA
   enzyme: phosphoglucomutase [Lactococcus lactis], encoded by pgmA
   enzyme: phosphoglucomutase [Solanum tuberosum], encoded by pgm II
   enzyme: phosphoglucomutase [Yersinia enterocolitica (type O:8)], encoded by pgm (A1JQP9)
   follows step 4

Genes (31): PYGL, PYGB, glgP, GPH1, GlyP, PYGM, glgX, malP, malZ, DPE1, malQ, DPE2, glk, HK3, HK1, HXK2, GLK1, Hxk2, HK2, GCK, GL50803_8826, HXK1, glcK, PGM2, PGM, PGM1, pgcA, algC, pgm, pgmA, pgm II
